Reaction: Cyanidin 3-O-(6-O-p-coumaroyl)glucoside <-> Cyanidin 3-O-(6-O-p-coumaroyl)glucoside-5-O-glucoside (SABIO-RK)
Pathways: Anthocyanin biosynthesis; Biosynthesis of secondary metabolites; Flavonoid biosynthesis
KEGG Reaction: R06547